MNXR106771: anthranilate:CoA ligase (AMP-forming)

Reaction: anthraniloyl-CoA (MNXM1182) + diphosphate (MNXM11) + AMP (MNXM728294) = anthranilate (MNXM188) + ATP (MNXM3) + CoA (MNXM727276)
Mass and charge balanced.
Compounds:
- anthraniloyl-CoA (MNXM1182; chebi:57331), C28H37N8O17P3S, charge -4, SMILES CC(C)(COP(=O)([O-])OP(=O)([O-])OC[C@H]1O[C@@H](N2C=NC3=C2N=CN=C3N)[C@H](O)[C@@H]1OP(=O)([O-])[O-])[C@@H](O)C(=O)NCCC(=O)NCCSC(=O)C1=CC=CC=C1N
- diphosphate (MNXM11; chebi:33019), HO7P2, charge -3, SMILES [H]OP(=O)([O-])OP(=O)([O-])[O-]
- AMP (MNXM728294; chebi:456215), C10H12N5O7P, charge -2, SMILES NC1=NC=NC2=C1N=CN2[C@@H]1O[C@H](COP(=O)([O-])[O-])[C@@H](O)[C@H]1O
- anthranilate (MNXM188; chebi:16567), C7H6NO2, charge -1, SMILES NC1=C(C(=O)[O-])C=CC=C1
- ATP (MNXM3; chebi:30616), C10H12N5O13P3, charge -4, SMILES NC1=NC=NC2=C1N=CN2[C@@H]1O[C@H](COP(=O)([O-])OP(=O)([O-])OP(=O)([O-])[O-])[C@@H](O)[C@H]1O
- CoA (MNXM727276; chebi:57287), C21H32N7O16P3S, charge -4, SMILES CC(C)(COP(=O)([O-])OP(=O)([O-])OC[C@H]1O[C@@H](N2C=NC3=C2N=CN=C3N)[C@H](O)[C@@H]1OP(=O)([O-])[O-])[C@@H](O)C(=O)NCCC(=O)NCCS
EC numbers: 6.2.1.32 (anthranilate--CoA ligase)

The same reaction in each source database:
- KEGG R00982 (anthranilate:CoA ligase (AMP-forming)): ATP + Anthranilate + CoA <=> AMP + Diphosphate + Anthraniloyl-CoA
- MetaCyc AMINOBENZCOALIG-RXN: anthranilate + coenzyme A + ATP => anthraniloyl-CoA + AMP + diphosphate
- Rhea 10828: anthranilate + ATP + CoA = anthraniloyl-CoA + AMP + diphosphate
- ModelSEED rxn00723 (Anthranilate:CoA ligase (AMP-forming); 2-aminobenzoate coenzyme A ligase; 2-aminobenzoate-CoA ligase; 2-aminobenzoate-coenzyme A ligase; R00982; anthranilate-CoA ligase; anthranilate:CoA ligase (AMP-forming); anthraniloyl coenzyme A synthetase): ATP + CoA + Anthranilate = PPi + AMP + H+ + Anthranilyl-CoA
